Mir466l (MGI:MGI:3783378)
GO-CAM causal activity model. Organism: Mus musculus.

Annotated activities:
- Mir466l has mRNA 3'-UTR AU-rich region binding [PMID 20410487]
- Mir466l acts causally upstream of or within 3'-UTR-mediated mRNA stabilization [PMID 20410487]
- Mir466l acts causally upstream of or within positive regulation of translation [PMID 20410487]
- Mir466l acts causally upstream of or within positive regulation of transcription by RNA polymerase II [PMID 20410487]
- Mir466l acts causally upstream of or within regulation of mRNA catabolic process [PMID 20410487]
- Mir466l acts causally upstream of or within regulation of transcription by RNA polymerase II [PMID 20410487]